Participants:
- S-(1-hydroxy-3-methylhexan-3-yl)-L-cysteinylglycine [S-(1-hydroxy-3-methylhexan-3-yl)-L-cysteinylglycine zwitterion]: CHEBI:145804; formula C12H24N2O4S, charge 0; SMILES CCCC(C)(CCO)SC[C@H]([NH3+])C(=O)NCC(=O)[O-]
- H2O [water]: CHEBI:15377; formula H2O, charge 0; SMILES O
- S-(1-hydroxy-3-methylhexan-3-yl)-L-cysteine [S-(1-hydroxy-3-methylhexan-3-yl)-L-cysteine zwitterion]: CHEBI:145805; formula C10H21NO3S, charge 0; SMILES CCCC(C)(CCO)SC[C@H]([NH3+])C(=O)[O-]
- glycine [glycine zwitterion]: CHEBI:57305; formula C2H5NO2, charge 0; SMILES [NH3+]CC(=O)[O-]
Reaction SMILES (left to right): CCCC(C)(CCO)SC[C@H]([NH3+])C(=O)NCC(=O)[O-].[H]O[H]>>CCCC(C)(CCO)SC[C@H]([NH3+])C(=O)[O-].[NH3+]CC(=O)[O-]
Status: approved, chemically balanced.

Enzymes curated in Swiss-Prot (1 proteins, 1 organisms):
- Corynebacterium striatum: tpdA, Cysteinylglycine-S-conjugate dipeptidase (B2KZE7; physiological direction left-to-right; experimental; PMID:18515361)

Literature: PMID:18515361

These participants make up RHEA:62572: S-(1-hydroxy-3-methylhexan-3-yl)-L-cysteinylglycine + H2O = S-(1-hydroxy-3-methylhexan-3-yl)-L-cysteine + glycine
Cross-references: MetaCyc RXN-19543
Specific form of: an S-substituted L-cysteinylglycine + H2O = an S-substituted L-cysteine + glycine (RHEA:60444)
